Organism: Mus musculus

Receptors in cell-cell communication lists:
- Slc29a2 (Equilibrative nucleoside transporter 2): listed by MEBOCOST; metabolite transporter

Ligand: Hypoxanthine